A glycan

Properties:
Mass: 690.6
Composition: (Gal)1 (GalNAc)1 (Neu5Gc)1

The glycan described above: (Gal)1 (GalNAc)1 (Neu5Gc)1
KEGG glycan G07447

Cross-references:
CCSD
GlyTouCan: G21108AJ
JCGGDB: JCGG-STR013213
